ARE1 (SGD:S000000644)
GO-CAM causal activity model. Organism: Saccharomyces cerevisiae S288C.

Annotated activities:
- ARE1 has ergosterol O-acyltransferase activity [genetic interaction: PMID 10672016]
- ARE1 has lanosterol O-acyltransferase activity [mutant phenotype: PMID 10672016]
- ARE1 acts in sterol metabolic process [mutant phenotype: PMID 10672016]
Other statements:
- ARE1 (located in endoplasmic reticulum) [direct assay: PMID 10672016]